12,18-Didecarboxysiroheme <=> Dihydro-heme d1
KEGG reaction R12697

Equation
12,18-Didecarboxysiroheme <=> Dihydro-heme d1

Compounds
- 12,18-Didecarboxysiroheme (C21835, C40H44FeN4O12)
- Dihydro-heme d1 (C22338, C34H32FeN4O10)

Pathways
- Porphyrin metabolism (map00860)
- Biosynthesis of secondary metabolites (map01110)

Comment
- enzyme not yet characterized
